RHEA:19309: mannosyl-3-phosphoglycerate phosphatase

Enzyme classification: EC 3.1.3.70, mannosyl-3-phosphoglycerate phosphatase
Equation: 2-O-(alpha-D-mannosyl)-3-phosphoglycerate + H2O = (2R)-2-O-(alpha-D-mannosyl)-glycerate + phosphate
Participants:
- 2-O-(alpha-D-mannosyl)-3-phosphoglycerate [2-(α-D-mannosyl)-3-phosphonatoglycerate(3−)]: CHEBI:57744; formula C9H14O12P, charge -3; SMILES O=C([O-])C(COP(=O)([O-])[O-])O[C@H]1O[C@H](CO)[C@@H](O)[C@H](O)[C@@H]1O
- H2O [water]: CHEBI:15377; formula H2O, charge 0; SMILES O
- (2R)-2-O-(alpha-D-mannosyl)-glycerate [2-(α-D-mannosyl)-D-glycerate]: CHEBI:57541; formula C9H15O9, charge -1; SMILES O=C([O-])[C@@H](CO)O[C@H]1O[C@H](CO)[C@@H](O)[C@H](O)[C@@H]1O
- phosphate [hydrogenphosphate]: CHEBI:43474; formula HO4P, charge -2; SMILES O=P([O-])([O-])O
Reaction SMILES (left to right): O=C([O-])C(COP(=O)([O-])[O-])O[C@H]1O[C@H](CO)[C@@H](O)[C@H](O)[C@@H]1O.[H]O[H]>>O=C([O-])[C@@H](CO)O[C@H]1O[C@H](CO)[C@@H](O)[C@H](O)[C@@H]1O.O=P([O-])([O-])O
Status: approved, chemically balanced.
Gene Ontology function: GO:0050531 mannosyl-3-phosphoglycerate phosphatase activity
Cross-references: MetaCyc 3.1.3.70-RXN; KEGG R05790

Enzymes curated in Swiss-Prot (36 proteins, 36 organisms):
- Escherichia coli (strain K12): yedP, Mannosyl-3-phosphoglycerate phosphatase (P76329; experimental; PMID:25848029)
- Methanococcoides burtonii (strain DSM 6242 / NBRC 107633 / OCM 468 / ACE-M): gpgP, Glucosyl-3-phosphoglycerate/mannosyl-3-phosphoglycerate phosphatase (Q12XX5; experimental; PMID:16428406)
- Mycobacterium tuberculosis (strain ATCC 25618 / H37Rv): gpgP, Glucosyl-3-phosphoglycerate phosphatase (P9WIC7; physiological direction left-to-right; experimental; PMID:22355692)
- Persephonella marina (strain DSM 14350 / EX-H1): gpgP, Glucosyl-3-phosphoglycerate/mannosyl-3-phosphoglycerate phosphatase (C0QRP9; experimental; PMID:17189358)
- Pyrococcus horikoshii (strain ATCC 700860 / DSM 12428 / JCM 9974 / NBRC 100139 / OT-3): mngB, Mannosyl-3-phosphoglycerate phosphatase (O58690; experimental; PMID:11562374)
- Aeropyrum pernix (strain ATCC 700893 / DSM 11879 / JCM 9820 / NBRC 100138 / K1): mngB, Mannosyl-3-phosphoglycerate phosphatase (Q9YDM7; by sequence model)
- Escherichia coli (strain 55989 / EAEC): EC55989_2174, Mannosyl-3-phosphoglycerate phosphatase (B7L8W6; by sequence model)
- Escherichia coli (strain ATCC 8739 / DSM 1576 / NBRC 3972 / NCIMB 8545 / WDCM 00012 / Crooks): EcolC_1688, Mannosyl-3-phosphoglycerate phosphatase (B1IZV5; by sequence model)
- Escherichia coli (strain K12 / DH10B): ECDH10B_2097, Mannosyl-3-phosphoglycerate phosphatase (B1X6A8; by sequence model)
- Escherichia coli (strain K12 / MC4100 / BW2952): BWG_1759, Mannosyl-3-phosphoglycerate phosphatase (C4ZQM8; by sequence model)
- Escherichia coli (strain SE11): ECSE_2185, Mannosyl-3-phosphoglycerate phosphatase (B6I101; by sequence model)
- Escherichia coli (strain SMS-3-5 / SECEC): EcSMS35_1229, Mannosyl-3-phosphoglycerate phosphatase (B1LQQ4; by sequence model)
- Escherichia coli (strain UTI89 / UPEC): yedP, Mannosyl-3-phosphoglycerate phosphatase (Q1RAI5; by sequence model)
- Escherichia coli O127:H6 (strain E2348/69 / EPEC): E2348C_2068, Mannosyl-3-phosphoglycerate phosphatase (B7USW8; by sequence model)
- Escherichia coli O139:H28 (strain E24377A / ETEC): EcE24377A_2188, Mannosyl-3-phosphoglycerate phosphatase (A7ZN77; by sequence model)
- Escherichia coli O157:H7: yedP, Mannosyl-3-phosphoglycerate phosphatase (Q8XB99; by sequence model)
- Escherichia coli O157:H7 (strain EC4115 / EHEC): ECH74115_2733, Mannosyl-3-phosphoglycerate phosphatase (B5YSI4; by sequence model)
- Escherichia coli O17:K52:H18 (strain UMN026 / ExPEC): ECUMN_2246, Mannosyl-3-phosphoglycerate phosphatase (B7NBU7; by sequence model)
- Escherichia coli O1:K1 / APEC: Ecok1_17990, Mannosyl-3-phosphoglycerate phosphatase (A1ACA3; by sequence model)
- Escherichia coli O45:K1 (strain S88 / ExPEC): ECS88_2008, Mannosyl-3-phosphoglycerate phosphatase (B7MCL0; by sequence model)
- Escherichia coli O6:H1 (strain CFT073 / ATCC 700928 / UPEC): yedP, Mannosyl-3-phosphoglycerate phosphatase (P59286; by sequence model)
- Escherichia coli O6:K15:H31 (strain 536 / UPEC): yedP, Mannosyl-3-phosphoglycerate phosphatase (Q0TGP0; by sequence model)
- Escherichia coli O7:K1 (strain IAI39 / ExPEC): ECIAI39_1102, Mannosyl-3-phosphoglycerate phosphatase (B7NRC7; by sequence model)
- Escherichia coli O8 (strain IAI1): ECIAI1_2035, Mannosyl-3-phosphoglycerate phosphatase (B7M394; by sequence model)
- Escherichia coli O81 (strain ED1a): ECED1_2221, Mannosyl-3-phosphoglycerate phosphatase (B7MWE2; by sequence model)
- Mycobacterium tuberculosis (strain CDC 1551 / Oshkosh): gpgP, Glucosyl-3-phosphoglycerate phosphatase (P9WIC6; physiological direction left-to-right; by similarity)
- Pyrococcus abyssi (strain GE5 / Orsay): mngB, Mannosyl-3-phosphoglycerate phosphatase (Q9UZC0; by sequence model)
- Pyrococcus furiosus (strain ATCC 43587 / DSM 3638 / JCM 8422 / Vc1): mngB, Mannosyl-3-phosphoglycerate phosphatase (Q8U381; by sequence model)
- Salmonella choleraesuis (strain SC-B67): yedP, Mannosyl-3-phosphoglycerate phosphatase (Q57N15; by sequence model)
- Salmonella paratyphi A (strain ATCC 9150 / SARB42): yedP, Mannosyl-3-phosphoglycerate phosphatase (Q5PLI3; by sequence model)
- Salmonella typhi: yedP, Mannosyl-3-phosphoglycerate phosphatase (P65418; by sequence model)
- Salmonella typhimurium (strain LT2 / SGSC1412 / ATCC 700720): yedP, Mannosyl-3-phosphoglycerate phosphatase (P65417; by sequence model)
- Shigella boydii serotype 18 (strain CDC 3083-94 / BS512): SbBS512_E1078, Mannosyl-3-phosphoglycerate phosphatase (B2TXJ0; by sequence model)
- Shigella boydii serotype 4 (strain Sb227): yedP, Mannosyl-3-phosphoglycerate phosphatase (Q322Q3; by sequence model)
- Shigella dysenteriae serotype 1 (strain Sd197): yedP, Mannosyl-3-phosphoglycerate phosphatase (Q32HI9; by sequence model)
- Shigella sonnei (strain Ss046): yedP, Mannosyl-3-phosphoglycerate phosphatase (Q3Z0N4; by sequence model)

Literature: PMID:22355692, PMID:11562374
